Organism: Homo sapiens

Components:
1. the complex Casein kinase II complex, CSNK2A2 variant (CPX-2428)
2. RING1 (E3 ubiquitin-protein ligase RING1, UniProt Q06587)
3. PCGF3 (Polycomb group RING finger protein 3, UniProt Q3KNV8)
4. YAF2 (YY1-associated factor 2, UniProt Q8IY57)
5. AUTS2 (Autism susceptibility gene 2 protein, UniProt Q8WXX7)

All protein subunits: AUTS2, CSNK2A2, CSNK2B, PCGF3, RING1, YAF2
EC: 2.7.11.1
Rhea reactions: RHEA:46608, RHEA:17989
Evidence: biological system reconstruction evidence based on inference from background scientific knowledge used in manual assertion (ECO:0005547)
References: PMID 33202645, PMID 22325352, PMID 35431798, PMID 25519132

Complex: Non-canonical polycomb repressive complex 1.3, RING1-YAF2-CKIIA2 variant
Complex Portal accession: CPX-2288
Also called: ncPRC1.4 complex; Non-canonical PRC1 complex

Acts as a transcriptional activator. Lacks ubiquitin ligase activity potentially due to phosphorylation by casein kinase 2. The neuronal transcription factor AUTS2, recruits the EP300 transcriptional co-activator to promote gene activation.

Properties: The RING1 and PCGF component associate through extensive contacts between partially hydrophilic surfaces of their RING fingers, forming a heterodimeric RING ubiquitin ligase.

Gene Ontology: chromatin (GO:0000785); heterochromatin formation (GO:0031507); PRC1 complex (GO:0035102); positive regulation of DNA-templated transcription (GO:0045893)